6-amino-6-deoxyfutalosine (cpd23834) in ModelSEED biochemistry

formula C19H18N5O6, charge -1, mass 413.0; SMILES Nc1ncnc2c1ncn2[C@@H]1O[C@H](CCC(=O)c2cccc(C(=O)[O-])c2)[C@@H](O)[C@H]1O; InChIKey JSTYUEOJPRFLHR-SCFUHWHPSA-M

Synonyms: 3-{3-[(2R,3S,4R,5R)-5-(6-amino-9H-purin-9-yl)-3,4-dihydroxytetrahydrofuran-2-yl]propanoyl}benzoate; aminodeoxyfutalosinate; aminodeoxyfutalosinate anion; aminodeoxyfutalosinate(1-)

KEGG C20773; MetaCyc CPD-13324; ChEBI 64286

Formed in:
- Adenosine + Chorismate + UNKNOWN <=> 6-amino-6-deoxyfutalosine (rxn22790)
- H2O + S-Adenosyl-L-methionine + 3-[(1-Carboxyvinyl)oxy]benzoate => L-Methionine + H+ + H2CO3 + 6-amino-6-deoxyfutalosine (rxn40411, EC 2.5.1.120)
Consumed in:
- H2O + 6-amino-6-deoxyfutalosine <=> Adenine + Dehypoxanthine futalosine (rxn22791, EC 3.2.2.-, 3.2.2.30)
- H2O + H+ + 6-amino-6-deoxyfutalosine => NH3 + Futalosine (rxn40436, EC 3.5.4.40)